CHMP4C
Type: protein
Organism: Homo sapiens
Identifier: Q96CF2
Protein name: Charged multivesicular body protein 4c

Curated causal relations that act on it:
1. AURKB (Aurora kinase B) up-regulates CHMP4C by phosphorylation at Ser214 (ARRSRAAsSQRAEEE), Ser215 (RRSRAASsQRAEEED), Ser210 (MSSTARRsRAASSQR).
  Evidence (PMID 22724069; Homo sapiens): Moreover, we find that the cpc's catalytic subunit, aurora b kinase, phosphorylates one of the three human snf7 paralogues-chmp4c-in its c-terminal tail, a region known to regulate its ability to form polymers and associate with membranes. Phosphorylation at these sites appears essential for chmp4c function because their mutation leads to cytokinesis defects. The introduction of the s214a and s215a mutations together with s210a almost completely abolished aurora b phosphorylation
  Evidence (PMID 22422861; Homo sapiens): Chmp4c functioned in the aurora b-dependent abscission checkpoint to prevent both premature resolution of intercellular chromosome bridges and accumulation of dna damage. Chmp4c engaged the chromosomal passenger complex (cpc) via interaction with borealin, which suggested a model whereby chmp4c inhibits abscission upon phosphorylation by aurora b
2. ULK3 (Serine/threonine-protein kinase ULK3) down-regulates the activity of CHMP4C by phosphorylation.
  Evidence (PMID 26011858; Homo sapiens): CHMP4C was phosphorylated by recombinant ULK3 in these experiments, whereas CHMP4A and CHMP4B were not (Figure 7—figure supplement 1A).